# hsa-miR-4707-3p

Organism: Homo sapiens
Source: DIANA-TarBase

Experimentally supported targets (4):
NBPF11 FLII HSPB1 PSME3
